MNXR199939: reaction in the MetaNetX namespace

Reaction: (D-glutamyl)adenylate + a holo-[D-glutamyl-carrier protein] = a D-glutamyl-[D-glutamyl-carrier protein] + H(+) + AMP
Mass and charge balanced.
Compounds:
- (D-glutamyl)adenylate (MNXM1559843; metacycM:CPD-25889), C15H20N6O10P, charge -1, SMILES NC1=C2N=CN([C@@H]3O[C@H](COP(=O)([O-])OC(=O)[C@H]([NH3+])CCC(=O)[O-])[C@@H](O)[C@H]3O)C2=NC=N1
- a holo-[D-glutamyl-carrier protein] (MNXM1562845; metacycM:D-Glutamyl-Carrier-Proteins), C14H25N3O8PS*2, charge -1, SMILES [*]N[C@@H](COP(=O)([O-])OCC(C)(C)[C@@H](O)C(=O)NCCC(=O)NCCS)C([*])=O
- a D-glutamyl-[D-glutamyl-carrier protein] (MNXM1562847; metacycM:D-glutamyl-D-glutamyl-PCP), C19H32N4O11PS*2, charge -1, SMILES [*]N[C@@H](COP(=O)([O-])OCC(C)(C)[C@@H](O)C(=O)NCCC(=O)NCCSC(=O)[C@H]([NH3+])CCC(=O)[O-])C([*])=O
- H(+) (MNXM1; mnx:PROTON), H, charge 1, SMILES [H+]
- AMP (MNXM728294; chebi:456215), C10H12N5O7P, charge -2, SMILES NC1=NC=NC2=C1N=CN2[C@@H]1O[C@H](COP(=O)([O-])[O-])[C@@H](O)[C@H]1O

The same reaction in each source database:
- MetaCyc RXN-23281: (D-glutamyl)adenylate + a holo-[D-glutamyl-carrier protein] => a D-glutamyl-[D-glutamyl-carrier protein] + AMP + H+
